Non-canonical polycomb repressive complex 1.3, RING2-RYBP-CKIIA2 variant
Organism: Homo sapiens
Complex Portal accession: CPX-2291
Also called: ncPRC1.4 complex; Non-canonical PRC1 complex

Acts as a transcriptional activator. Lacks ubiquitin ligase activity due to the inhibitory phosphorylation of RNF2 at serine 168 by casein kinase 2. The neuronal transcription factor AUTS2, recruits the EP300 transcriptional co-activator to promote gene activation.

Properties: The RNF2 and PCGF component associate through extensive contacts between partially hydrophilic surfaces of their RING fingers, forming a heterodimeric RING ubiquitin ligase.

Gene Ontology: chromatin (GO:0000785); heterochromatin formation (GO:0031507); PRC1 complex (GO:0035102); positive regulation of DNA-templated transcription (GO:0045893)

Components:
the complex Casein kinase II complex, CSNK2A2 variant (CPX-2428)
PCGF3 (Polycomb group RING finger protein 3, UniProt Q3KNV8)
RYBP (RING1 and YY1-binding protein, UniProt Q8N488)
AUTS2 (Autism susceptibility gene 2 protein, UniProt Q8WXX7)
RNF2 (E3 ubiquitin-protein ligase RING2, UniProt Q99496)

All protein subunits: AUTS2, CSNK2A2, CSNK2B, PCGF3, RNF2, RYBP
EC: 2.7.11.1
Rhea reactions: RHEA:46608, RHEA:17989
Evidence: biological system reconstruction evidence based on inference from background scientific knowledge used in manual assertion (ECO:0005547)
References: PMID 25519132, PMID 33202645, PMID 22325352, PMID 35431798